# RFC core complex

Organism: Homo sapiens

## Subunits
Replication factor C subunit 2 (RFC2, UniProt P35250). The elongation of primed DNA templates by DNA polymerase delta and epsilon requires the action of the accessory proteins proliferating cell nuclear antigen (PCNA) and activator 1. This subunit binds ATP (By similarity).
Replication factor C subunit 4 (RFC4, UniProt P35249). The elongation of primed DNA templates by DNA polymerase delta and epsilon requires the action of the accessory proteins proliferating cell nuclear antigen (PCNA) and activator 1. This subunit may be involved in the elongation of the multiprimed DNA template.
Replication factor C subunit 5 (RFC5, UniProt P40937). The elongation of primed DNA templates by DNA polymerase delta and epsilon requires the action of the accessory proteins proliferating cell nuclear antigen (PCNA) and activator 1.